Candidate Homo sapiens genes, from OCR of the figure and alias matching: TLR1, CD274, PDCD1, RPL17

Caption: Immunotherapeutic targeting of PD-1 and PDL1 reciprocal interactions between osteosarcoma cells and T cells. Binding of the T-cell inhibitory receptor programmed cell death 1 (PD-1) to its cognate ligand PDL1 on the surface of cancer cells inactivates T-cell cytotoxic functions that otherwise would induce osteosarcoma cell death. Abrogating this pathway with anti-PD-1 or PDL1 blocking antibodies (or inhibitors) prevents this inhibition, and allows the reactivation of T-cell anticancer cytotoxic functions. Adding immune activators, such as cytokines, may elicit a synergistic response to anti-PD-1/PDL1 targeted therapies in osteosarcoma.
Paper: Targeting programmed cell death ligand 1 in osteosarcoma: an auto-commentary on therapeutic potential . Jacson K Shen, et al. Oncoimmunology. 2014;3(8):e954467. PMC4292524, F1
Pathway figure: Immunotherapeutic targeting of PD-1 and PDL1 reciprocal interactions between osteosarcoma cells and T cells
